Pathway figure: Schematic of the procedures of scRNA-seq including: single cell isolation, cell lysis, cDNA amplification, Library preparation, sequencing, and data analysis
Paper: Decoding the archipelago: single-cell biomarkers rechart the molecular geography of acute myeloid leukemia. Fengjie Kang, et al. Cell Commun Signal. 2026;24(NA). PMC13014836, F4
Text mining of the figure suggests these Homo sapiens genes: CLEC12A, CD33, IL3RA, CARTPT, MCL1, BCL2, SRC, FGR, FYN, YES1

Caption: A schematic of the procedures of scRNA-seq including: single cell isolation, cell lysis, cDNA amplification, Library preparation, sequencing, and data analysis. B scRNA‐seq provides Novel avenues for therapeutic targeting. 1: scRNA-seq identifies neoantigen, providing novel treatment development. Accurate neoantigen identification requires paired scRNA-seq and scTCR-seq to link antigen presentation with T-cell receptor clonality. 2: scRNA-seq has revealed heterogeneous expression in different subclones, therefore combination targeting or more uniformly expressed markers (CLL-1-CAR-T therapies) could eradicate different subclones. 3: scRNA-seq provides information on vulnerable pathways in different clones in AML patients, therefore clever selection of combination therapy could target these subclones. (This figure is created in https://BioRender.com)
